MNXR173388: 1-O-Galloyl-beta-D-glucose:1,2,3,6-tetrakis-O-galloyl-beta-D-glucose 4-O-galloyltransferase

Reaction: alpha-D-glucose + H(+) + 1,2,3,4,6-pentakis-O-galloyl-beta-D-glucose = 1,2,3,6-tetrakis-O-galloyl-beta-D-glucose + 1-O-galloyl-beta-D-glucose
Mass and charge balanced.
Compounds:
- alpha-D-glucose (MNXM1105027; chebi:17925), C6H12O6, charge 0, SMILES OC[C@H]1O[C@H](O)[C@H](O)[C@@H](O)[C@@H]1O
- H(+) (MNXM1; mnx:PROTON), H, charge 1, SMILES [H+]
- 1,2,3,4,6-pentakis-O-galloyl-beta-D-glucose (MNXM2901; chebi:145902), C41H31O26, charge -1, SMILES O=C(OC[C@H]1O[C@@H](OC(=O)C2=CC(O)=C([O-])C(O)=C2)[C@H](OC(=O)C2=CC(O)=C(O)C(O)=C2)[C@@H](OC(=O)C2=CC(O)=C(O)C(O)=C2)[C@@H]1OC(=O)C1=CC(O)=C(O)C(O)=C1)C1=CC(O)=C(O)C(O)=C1
- 1,2,3,6-tetrakis-O-galloyl-beta-D-glucose (MNXM3772; chebi:17527), C34H28O22, charge 0, SMILES O=C(OC[C@H]1O[C@@H](OC(=O)C2=CC(O)=C(O)C(O)=C2)[C@H](OC(=O)C2=CC(O)=C(O)C(O)=C2)[C@@H](OC(=O)C2=CC(O)=C(O)C(O)=C2)[C@@H]1O)C1=CC(O)=C(O)C(O)=C1
- 1-O-galloyl-beta-D-glucose (MNXM726679; chebi:15834), C13H16O10, charge 0, SMILES O=C(O[C@@H]1O[C@H](CO)[C@@H](O)[C@H](O)[C@H]1O)C1=CC(O)=C(O)C(O)=C1
EC numbers: 2.3.1.143 (beta-glucogallin--tetrakisgalloylglucose O-galloyltransferase)

The same reaction in each source database:
- ModelSEED rxn15472 (1-O-Galloyl-beta-D-glucose:1,2,3,6-tetrakis-O-galloyl-beta-D-glucose 4-O-galloyltransferase; R04498): beta-Glucogallin + 1,2,3,6-Tetrakis-O-galloyl-beta-D-glucose = H+ + Pentagalloyl-beta-D-glucose + alpha-D-Glucose
